Organism: Bacillus subtilis 168
Source: SubtiWiki

Activated targets (30):
- aspS (BSU_27550), aspartyl-tRNA synthetase: transcriptional antitermination
- hisS (BSU_27560), histidyl-tRNA synthetase: transcriptional antitermination
- leuS (BSU_30320), leucyl-tRNA synthetase: transcription antitermination
- tyrZ (BSU_38460), tyrosyl-tRNA synthetase (minor): anti-termination
- dtrR (BSU_38450), transcription factor (MarR family): anti-termination
- mrnC (BSU_00950), RNase Mini-III: transcription antitermination
- gltX (BSU_00920), glutamyl-tRNA synthetase: transcription antitermination
- yacP (BSU_00970), ribosome-dependent mRNA endonuclease: transcription antitermination
- cysE (BSU_00930), serine O-acetyltransferase: transcription antitermination
- yacO (BSU_00960), putative 23S rRNA methyltransferase: transcription antitermination
- cysS (BSU_00940), cysteine-tRNA synthetase: transcription antitermination
- pheS (BSU_28640), phenylalanyl-tRNA synthetase (alpha subunit): transcriptional antitermination
- pheT (BSU_28630), phenylalanyl-tRNA synthetase (beta subunit): transcriptional antitermination
- serS (BSU_00130), seryl-tRNA-synthetase: anti-termination
- glyA (BSU_36900), serine hydroxymethyltransferase: anti-termination
- proA (BSU_13130), glutamate-5-semialdehyde dehydrogenase: anti-termination
- proB (BSU_13120), glutamate 5-kinase: anti-termination
- thrS (BSU_28950), threonyl-tRNA synthetase (major): anti-termination
- ywhA (BSU_37550), unknown: anti-termination
- thrZ (BSU_37560), threonyl-tRNA synthetase (minor): anti-termination
- proI (BSU_23800), pyrroline-5-carboxylate reductase: anti-termination
- glyS (BSU_25260), glycyl-tRNA synthetase (beta subunit): anti-termination
- glyQ (BSU_25270), glycyl-tRNA synthetase (alpha subunit): anti-termination
- tyrS (BSU_29670), tyrosyl-tRNA synthetase (major): anti-termination
- yrrK (BSU_27390), putative RNase: antitermination
- alaS (BSU_27410), alanine-tRNA synthetase: antitermination
- yrzB (BSU_27380), unknown: antitermination
- reoM (BSU_27400), regulator of [a protein] degradation: antitermination
- ileS (BSU_15430), isoleucyl-tRNA synthetase: antitermination
- yvbW (BSU_34010), putative leucine permease: anti-termination

Targets with no stated sign (11):
- rtpA (BSU_02530), anti-TRAP: transcription termination/ antitermination
- ycbK (BSU_02540), unknown: transcription termination/ antitermination
- leuD (BSU_28250), 3-isopropylmalate dehydratase (small subunit): termination/antitermination
- leuB (BSU_28270), 3-isopropylmalate dehydrogenase: termination/antitermination
- leuA (BSU_28280), 2-isopropylmalate synthase: termination/antitermination
- ilvH (BSU_28300), acetolactate synthase (small subunit): termination/antitermination
- leuC (BSU_28260), 3-isopropylmalate dehydratase (large subunit): termination/antitermination
- ilvB (BSU_28310), acetolactate synthase (large subunit): termination/antitermination
- ilvC (BSU_28290), ketol-acid reductoisomerase (2-acetolactate, ketopantoate): termination/antitermination
- valS (BSU_28090), valyl-tRNA synthetase: transcription termination/antitermination
- folC (BSU_28080), folyl-polyglutamate synthetase: transcription termination/antitermination

Regulon: T-box regulon
